BioModels MODEL1011010000: Bruck2008_Glycolysis

Organism: Saccharomyces cerevisiae
Publication: PMID 19425118

Exploring the effect of variable enzyme concentrations in a kinetic model of yeast glycolysis
Jozsef Bruck, Wolfram Liebermeister, Edda Klipp, Genome Inform 2008 20:1-14
Abstract:
Metabolism is one of the best studied fields of biochemistry, but its regulation involves processes on many different levels, some of which are still not understood well enough to allow for quantitative modeling and prediction. Glycolysis in yeast is a good example: although high-quality quantitative data are available, well-established mathematical models typically only cover direct regulation of the involved enzymes by metabolite binding. The effect of various metabolites on the enzyme kinetics is summarized in carefully developed mathematical formulae. However, this approach implicitly assumes that the enzyme concentrations themselves are constant, thus neglecting other regulatory levels - e.g. transcriptional and translational regulation--involved in the regulation of enzyme activities. It is believed, however, that different experimental conditions result in different enzyme activities regulated by the above mechanisms. Detailed modeling of all regulatory levels is still out of reach since some of the necessary data - e.g. quantitative large scale enzyme concentration data sets - are lacking or rare. Nevertheless, a viable approach is to include the regulation of enzyme concentrations into an established model and to investigate whether this improves the predictive capabilities. Proteome data are usually hard to obtain, but levels of mRNA transcripts may be used instead as clues for changes in enzyme concentrations. Here we investigate whether including mRNA data into an established model of yeast glycolysis allows to predict the steady state metabolic concentrations for different experimental conditions. To this end, we modified an established ODE model for the glycolytic pathway of yeast to include changes of enzyme concentrations. Presumable changes were inferred from mRNA transcript level measurement data. We investigate how this approach can be used to predict metabolite concentrations for steady-state yeast cultures at five different oxygen levels ranging from anaerobic to fully aerobic conditions. We were partly able to reproduce the experimental data and present a number of changes that were necessary to improve the modeling result.
Further modifications to this model and improved data fit will be presented soon.

Compartments: cell (size 1) GO:0005829; extracellular (size 1) GO:0005576

Species
- glucose [cell]: symbol GLCi; initial 0.087; CHEBI:4167; KEGG C00031
- glucose 6-phosphate [cell]: symbol G6P; initial 1.39; CHEBI:17665; KEGG C00668
- fructose 6-phosphate [cell]: symbol F6P; initial 0.28; CHEBI:16084; KEGG C05345
- fructose 1,6-bisphosphate [cell]: symbol F16P; initial 0.1; CHEBI:28013; KEGG C05378
- triose-phosphate [cell]: symbol TRIO; initial 5.17; KEGG C00111; KEGG C00118; CHEBI:29052; CHEBI:16108
- NADH [cell]: initial 0.39; CHEBI:16908; KEGG C00004
- NAD [cell]: initial 1.2; CHEBI:15846; KEGG C00003
- 1,3-bisphosphoglycerate [cell]: symbol BPG; initial 0; CHEBI:16001; KEGG C00236
- 3-phosphoglycerate [cell]: symbol P3G; initial 0.1; CHEBI:17794; KEGG C00197
- 2-phosphoglycerate [cell]: symbol P2G; initial 0.1; CHEBI:17835; KEGG C00631
- phosphoenolpyruvate [cell]: symbol PEP; initial 0.1; CHEBI:18021; KEGG C00074
- pyruvate [cell]: symbol PYR; initial 3.36; CHEBI:15361; KEGG C00022
- acetaldehyde [cell]: symbol ACE; initial 0.04; CHEBI:15343; KEGG C00084
- glucose [extracellular]: symbol GLCo; initial 50; fixed; CHEBI:4167; KEGG C00031
- glycerol [cell]: symbol GLY; initial 0.15; CHEBI:17754; KEGG C00116
- ethanol [cell]: symbol ETOH; initial 50; fixed; CHEBI:16236; KEGG C00469
- CO2 [cell]: initial 1; fixed; CHEBI:16526; KEGG C00011
- ATP [cell]: initial 1.6616; CHEBI:15422; KEGG C00002. species added by BJ
- ADP [cell]: initial 1.6769; CHEBI:16761; KEGG C00008. species added by BJ
- AMP [cell]: initial 0.76156; CHEBI:16027; KEGG C00020. species added by BJ
- fructose 2,6-bisphosphate [cell]: symbol F26BP; initial 0.02; fixed; CHEBI:28602; KEGG C00665
- glycerol [extracellular]: symbol GLYout; initial 8.67; fixed; CHEBI:17754; KEGG C00116

Reactions
1. glucose transport (transport): glucose [extracellular] <=> glucose [cell]
   rate = cell * VmGLT * (GLCo - GLCi / KeqGLT) / (KmGLTGLCo * (1 + GLCo / KmGLTGLCo + GLCi / KmGLTGLCi + 0.91 * GLCo * GLCi / (KmGLTGLCi * KmGLTGLCo)))
   with VmGLT = 97.264 mM per minute, KeqGLT = 1, KmGLTGLCo = 1.1918 mM, KmGLTGLCi = 1.1918 mM
   GO:0015758
2. hexokinase (biochemical reaction): glucose [cell] + ATP [cell] <=> glucose 6-phosphate [cell] + ADP [cell]
   rate = cell * VmGLK * (-G6P * ADP / KeqGLK + GLCi * ATP) / (KmGLKATP * KmGLKGLCi * (1 + G6P / KmGLKG6P + GLCi / KmGLKGLCi) * (1 + ADP / KmGLKADP + ATP / KmGLKATP))
   with VmGLK = 226.452 mM per minute, KeqGLK = 3800, KmGLKATP = 0.15 mM, KmGLKGLCi = 0.08 mM, KmGLKG6P = 30 mM, KmGLKADP = 0.23 mM
   EC 2.7.1.1, GO:0004396, KEGG R02848
3. phosphoglucose isomerase (biochemical reaction): glucose 6-phosphate [cell] <=> fructose 6-phosphate [cell]
   rate = cell * VmPGI / KmPGIG6P * (G6P - F6P / KeqPGI) / (1 + G6P / KmPGIG6P + F6P / KmPGIF6P)
   with VmPGI = 339.677 mM per minute, KmPGIG6P = 1.4 mM, KeqPGI = 0.314, KmPGIF6P = 0.3 mM
   EC 5.3.1.9, GO:0004347, KEGG R00771
4. G6P consumption (biochemical reaction): ATP [cell] + glucose 6-phosphate [cell] <=> ADP [cell]
   rate = cell * KGLYCOGEN * G6P * ATP
   with KGLYCOGEN = 6 per mM per minute
   GO:0005978, GO:0005992
5. adenylate kinase (biochemical reaction): ATP [cell] + AMP [cell] <=> 2 ADP [cell]
   rate = cell * (VmAK * ATP * AMP - VmAK / KeqAK * ADP * ADP)
   with VmAK = 1 per mM per minute, KeqAK = 0.45
   EC 2.7.4.3, GO:0004017, KEGG R00127
6. phosphofructokinase (biochemical reaction): fructose 6-phosphate [cell] + ATP [cell] <=> fructose 1,6-bisphosphate [cell] + ADP [cell]
   modifiers: AMP [cell] (raises the rate), fructose 2,6-bisphosphate [cell] (raises the rate)
   rate = cell * VmPFK * gR * F6P / KmPFKF6P * ATP / KmPFKATP * (1 + F6P / KmPFKF6P * ATP / KmPFKATP + gR * F6P / KmPFKF6P * ATP / KmPFKATP) / ((1 + F6P / KmPFKF6P * ATP / KmPFKATP + gR * F6P / KmPFKF6P * ATP / KmPFKATP)^2 + L0 * ((1 + CiPFKATP * ATP / KiPFKATP) / (1 + ATP / KiPFKATP))^2 * ((1 + CPFKAMP * AMP / KPFKAMP) / (1 + AMP / KPFKAMP))^2 * (1 + CPFKF26BP * F26BP / KPFKF26BP + CPFKF16BP * F16P / KPFKF16BP) / (1 + F26BP / KPFKF26BP + F16P / KPFKF16BP) * (1 + CPFKATP * ATP / KmPFKATP)^2)
   with gR = 5.12, VmPFK = 182.903 mM per minute, KmPFKF6P = 0.1 mM, KmPFKATP = 0.71 mM, L0 = 0.66, CPFKF26BP = 0.0174, KPFKF26BP = 0.000682 mM, CPFKF16BP = 0.397, KPFKF16BP = 0.111 mM, CPFKAMP = 0.0845, KPFKAMP = 0.0995 mM, CiPFKATP = 100, KiPFKATP = 0.65 mM, CPFKATP = 3
   KEGG R00756, EC 2.7.1.11, GO:0003872
   ReactionRate typed again by BJ,2008 based on paper eq.A9-12 (the one contained in the Teusink-file was suspciously complex, eg. conained[ADP])
7. fructosebisphosphate aldolase (biochemical reaction): fructose 1,6-bisphosphate [cell] <=> 2 triose-phosphate [cell]
   rate = cell * VmALD * (F16P - KeqTPI * TRIO^2 / (KeqALD * (1 + KeqTPI)^2)) / (KmALDF16P * (1 + F16P / KmALDF16P + TRIO / ((1 + KeqTPI) * KmALDDHAP) + KeqTPI * TRIO / ((1 + KeqTPI) * KmALDGAP) + KeqTPI * F16P * TRIO / ((1 + KeqTPI) * KmALDF16P * KmALDGAPi) + KeqTPI * TRIO^2 / ((1 + KeqTPI)^2 * KmALDDHAP * KmALDGAP)))
   with VmALD = 322.258 mM per minute, KeqALD = 0.069 mM, KmALDF16P = 0.3 mM, KmALDDHAP = 2.4 mM, KmALDGAP = 2 mM, KmALDGAPi = 10 mM
   EC 4.1.2.13, GO:0004332, KEGG R01068
8. glycerol 3-phosphate dehydrogenase (biochemical reaction): NADH [cell] + triose-phosphate [cell] <=> NAD [cell] + glycerol [cell]
   rate = cell * VmG3PDH * (-GLY * NAD / KeqG3PDH + NADH * TRIO / (1 + KeqTPI)) / (KmG3PDHDHAP * KmG3PDHNADH * (1 + NAD / KmG3PDHNAD + NADH / KmG3PDHNADH) * (1 + GLY / KmG3PDHGLY + TRIO / ((1 + KeqTPI) * KmG3PDHDHAP)))
   with VmG3PDH = 70.15 mM per minute, KeqG3PDH = 4300, KmG3PDHDHAP = 0.4 mM, KmG3PDHNADH = 0.023 mM, KmG3PDHNAD = 0.93 mM, KmG3PDHGLY = 1 mM
   EC 1.1.1.94, KEGG R00842
9. glyceraldehyde phosphate dehydrogenase (biochemical reaction): NAD [cell] + triose-phosphate [cell] <=> NADH [cell] + 1,3-bisphosphoglycerate [cell]
   rate = cell * VmGAPDHall * (VmGAPDHf * KeqTPI * NAD * TRIO / ((1 + KeqTPI) * KmGAPDHGAP * KmGAPDHNAD) - VmGAPDHr * BPG * NADH / (KmGAPDHBPG * KmGAPDHNADH)) / ((1 + NAD / KmGAPDHNAD + NADH / KmGAPDHNADH) * (1 + BPG / KmGAPDHBPG + KeqTPI * TRIO / ((1 + KeqTPI) * KmGAPDHGAP)))
   with VmGAPDHr = 6549.68 mM per minute, KmGAPDHBPG = 0.0098 mM, KmGAPDHNADH = 0.06 mM, VmGAPDHf = 1184.52 mM per minute, KmGAPDHGAP = 0.21 mM, KmGAPDHNAD = 0.09 mM, VmGAPDHall = 1
   EC 1.2.1.12, GO:0004365, KEGG R01061
   introduce new constant VmGAPDHall "overall Vm" (original has forward and reverse separately) only to have a constant to be multiplied when modelling genetic regulation
10. 3-phosphoglycerate kinase (biochemical reaction): 1,3-bisphosphoglycerate [cell] + ADP [cell] <=> 3-phosphoglycerate [cell] + ATP [cell]
   rate = cell * VmPGK * (KeqPGK * BPG * ADP - ATP * P3G) / (KmPGKATP * KmPGKP3G * (1 + ADP / KmPGKADP + ATP / KmPGKATP) * (1 + BPG / KmPGKBPG + P3G / KmPGKP3G))
   with VmPGK = 1306.45 mM per minute, KeqPGK = 3200, KmPGKATP = 0.3 mM, KmPGKP3G = 0.53 mM, KmPGKADP = 0.2 mM, KmPGKBPG = 0.003 mM
   EC 2.7.2.3, GO:0004618, KEGG R01512
11. phosphoglyceromutase (biochemical reaction): 3-phosphoglycerate [cell] <=> 2-phosphoglycerate [cell]
   rate = cell * VmPGM / KmPGMP3G * (P3G - P2G / KeqPGM) / (1 + P3G / KmPGMP3G + P2G / KmPGMP2G)
   with VmPGM = 2525.81 mM per minute, KmPGMP3G = 1.2 mM, KeqPGM = 0.19, KmPGMP2G = 0.08 mM
   KEGG R01518, EC 5.4.2.1, GO:0004619
12. enolase (biochemical reaction): 2-phosphoglycerate [cell] <=> phosphoenolpyruvate [cell]
   rate = cell * VmENO / KmENOP2G * (P2G - PEP / KeqENO) / (1 + P2G / KmENOP2G + PEP / KmENOPEP)
   with VmENO = 365.806 mM per minute, KmENOP2G = 0.04 mM, KeqENO = 6.7, KmENOPEP = 0.5 mM
   EC 4.2.1.11, GO:0004634, KEGG R00658
13. pyruvate kinase (biochemical reaction): phosphoenolpyruvate [cell] + ADP [cell] <=> pyruvate [cell] + ATP [cell]
   rate = cell * VmPYK / (KmPYKPEP * KmPYKADP) * (PEP * ADP - PYR * ATP / KeqPYK) / ((1 + PEP / KmPYKPEP + PYR / KmPYKPYR) * (1 + ATP / KmPYKATP + ADP / KmPYKADP))
   with VmPYK = 1088.71 mM per minute, KmPYKPEP = 0.14 mM, KmPYKADP = 0.53 mM, KeqPYK = 6500, KmPYKPYR = 21 mM, KmPYKATP = 1.5 mM
   EC 2.7.1.40, GO:0004743, KEGG R00200
14. pyruvate decarboxylase (biochemical reaction): pyruvate [cell] <=> acetaldehyde [cell] + CO2 [cell]
   rate = cell * VmPDC * (PYR^nPDC / KmPDCPYR^nPDC - ACE^nPDC / KmPDCACE^nPDC) / (1 + PYR^nPDC / KmPDCPYR^nPDC + ACE^nPDC / KmPDCACE^nPDC)
   with VmPDC = 174.194 mM per minute, nPDC = 1.9, KmPDCPYR = 4.33 mM, KmPDCACE = 5 mM
   EC 4.1.1.1, GO:0004737, KEGG R00636
   Kinetics by BJ: to make the step PDC reversible a negative term was added to the original irreversible hill kinetics of [Teusink] with the new constant KmPDCACE
15. TCA (biochemical reaction): acetaldehyde [cell] + 4 NAD [cell] + ADP [cell] <=> 4 NADH [cell] + ATP [cell] + 2 CO2 [cell]
   rate = cell * (VmTCA * ACE * NAD * ADP - VmTCA / KeqTCA * NADH * ATP)
   with VmTCA = 20 per mM squared per minute, KeqTCA = 1 per mM
   GO:0006099
16. alcohol dehydrogenase (biochemical reaction): acetaldehyde [cell] + NADH [cell] <=> ethanol [cell] + NAD [cell]
   rate = cell * (-VmADH / (KiADHNAD * KmADHETOH) * (NAD * ETOH - NADH * ACE / KeqADH) / (1 + NAD / KiADHNAD + KmADHNAD * ETOH / (KiADHNAD * KmADHETOH) + KmADHNADH * ACE / (KiADHNADH * KmADHACE) + NADH / KiADHNADH + NAD * ETOH / (KiADHNAD * KmADHETOH) + KmADHNADH * NAD * ACE / (KiADHNAD * KiADHNADH * KmADHACE) + KmADHNAD * ETOH * NADH / (KiADHNAD * KmADHETOH * KiADHNADH) + NADH * ACE / (KiADHNADH * KmADHACE) + NAD * ETOH * ACE / (KiADHNAD * KmADHETOH * KiADHACE) + ETOH * NADH * ACE / (KiADHETOH * KiADHNADH * KmADHACE)))
   with VmADH = 810 mM per minute, KiADHNAD = 0.92 mM, KmADHETOH = 17 mM, KeqADH = 6.9e-05, KmADHNAD = 0.17 mM, KmADHNADH = 0.11 mM, KiADHNADH = 0.031 mM, KmADHACE = 1.11 mM, KiADHACE = 1.1 mM, KiADHETOH = 90 mM
   EC 1.1.1.1, GO:0004022, KEGG R00754
17. ATPase (biochemical reaction): ATP [cell] <=> ADP [cell]
   rate = cell * KATPASE * ATP
   with KATPASE = 39.5 permin
   GO:0016887
18. respiration (biochemical reaction): NADH [cell] + 2.5 ADP [cell] => NAD [cell] + 2.5 ATP [cell]
   rate = cell * (VmRESP * NADH * ADP - VmRESP / KeqRESP * NAD * ATP)
   with VmRESP = 66.6667 per mM per minute, KeqRESP = 1
   GO:0045333
   added by BJ: respiration(oxidative phosphorylation) - rate will be multiplied with relativ Oxygen level
19. glycerol efflux (transport): glycerol [cell] => glycerol [extracellular]
   rate = cell * (VmGLY * GLY - VmGLY / KeqGLY * GLYout)
   with VmGLY = 1000 permin, KeqGLY = 2
   GO:0015793
   added by BJ: Glycerol transport reaction to compare with Glycerol_outside concentration which is measured in [Wiebe]
20. fructose 1,6-bisphosphatase (biochemical reaction): fructose 1,6-bisphosphate [cell] => fructose 6-phosphate [cell]
   rate = cell * VmFBP * F16P
   with VmFBP = 1000 permin
   EC 3.1.3.11, GO:0042132
   added by BJ: to make the step F6P->F16BP reversible in Glycolysis

Parameters
KeqTPI = 0.045